Operon: alaC
Species: Escherichia coli K-12 MG1655
Database: RegulonDB 14.5
Location: 2497057-2498295, reverse strand
Promoter sequences: the transcription start is the capital letter

Genes in order:
1. alaC (b2379): glutamate—pyruvate aminotransferase AlaC

Transcription units:
- alaC, from promoter alaCp (sigma70), start -104 from alaC, sequence agataaatttcctgtttttaaagcagagttcctcatttaacgtcattaataaaatgttctAaaacgctggacagacagaaa; activated by SgrR. Weak evidence.
